Comparison of gene networks affected by ozone exposure in males and females
Sex differences in the expression of lung inflammatory mediators in response to ozone. Noe Cabello, et al. Am J Physiol Lung Cell Mol Physiol. 2015 Nov 15;309(10):L1150-L1163. PMC4652152, F8

Comparison of gene networks affected by ozone exposure in males and females. A: Venn diagram showing genes with significant changes in expression in response to ozone exposure in lungs of male and female mice. The intersection shows genes affected in both sexes in response to ozone (green = downregulated, red = upregulated). Genes with significant differences in expression (P < 0.05) between males and females are shown in bold. B: diagram of biological networks of selected genes whose expression were up- and downregulated at least 1.5-fold in the lungs of animals exposed to ozone vs. filtered air (n = 6/group). Left, changes in male mice; right, genes affected in female mice. Both diagrams show reported direct (solid lines) and indirect (dashed lines) gene interactions. Each gene or group of gene is represented as a node in green (downregulated) or red (upregulated). Network analysis was performed with Ingenuity Pathway Analysis (see materials and methods for details).

Text mining of the figure suggests these Homo sapiens genes: CXCL1, CD40LG, CXCL3, CXCL5, CSF1, CXCL10, CD40, FOS, TLR5, TLR2, LTB, IL18, CCL4, PTGS2, CD14, NOS2, LTA, IFNG, CAD, CCL2
